15 epi-lipoxin A4 (cpd48200) in ModelSEED biochemistry

formula C20H31O5, charge -1, mass 351.462; SMILES CCCCC[C@@H](O)/C=C/C=C\C=C\C=C\[C@@H](O)[C@@H](O)CCCC(=O)[O-]; InChIKey IXAQOQZEOGMIQS-JEWNPAEBSA-M

Synonyms: 15(R)-lipoxin A4

MetaCyc CPD-22263

Formed in:
- H2O + (7E,9E,11Z,13E,15R)-(5S,6S)-5,6-epoxyicosa-15-hydroxy-7,9,11,13-tetraenoate <=> 15 epi-lipoxin A4 (rxn57105)
- O2 + (15R)-hydroxyeicosapentaenoate => 15 epi-lipoxin A4 (rxn59660)